# UDP-glucose glycoprotein glucosyltransferases
Organism: Homo sapiens
Source: HGNC, mainclass

Members (2):
UGGT1, UGGT2